All-trans-Retinoic Acid Ameliorates Hepatic Steatosis in Mice via a Novel Transcriptional Cascade
All-trans-Retinoic Acid Ameliorates Hepatic Steatosis in Mice via a Novel Transcriptional Cascade. Seong Chul Kim, et al. Hepatology. ;59(5):1750-1760. PMC4008145, Fig. 6

In the suggested fat mobilization pathway, SHP represses Hes6 expression via RAR. Decreased level of Hes6 then derepresses HNF4α-regulated PPARγ2 expression. Eventually, the overexpressed PPARγ2 induces fat accumulation via turning on lipogenic programs in the liver. On the contrary, RAR ligand atRA results in fat utilization via shutting down PPARγ2 expression. Purple and orange represent protein and gene, respectively. Arrow indicates promoter region binding and activation.

Automatic matches of the figure's words to Homo sapiens gene names (unchecked): RARA, CD36, NR0B2, RARG, HES6, RARB
